Lysine degradation in Acetoanaerobium sticklandii (strain ATCC 12662 / DSM 519 / JCM 1433 / CCUG 9281 / NCIMB 10654 / HF) (Clostridium sticklandii)

Class: Amino-acid metabolism

Member: Lysine 5,6-aminomutase alpha subunit, gene kamD (CLOST_1379), UniProt E3PRJ5, EC 5.4.3.3
  (3S)-3,6-diaminohexanoate = (3S,5S)-3,5-diaminohexanoate [RHEA:21736] PMID:11318641
  D-lysine = (2R,5S)-2,5-diaminohexanoate [RHEA:18241] PMID:10617592, PMID:11318641
  Cofactors: adenosylcob(III)alamin, pyridoxal 5'-phosphate
  Regulation: Rapidly inactivated in the presence of D-lysine and to a lesser extent in the absence of adenosylcobalamin (Adocbl). Activity is stable in the presence of Adocbl when D-lysine is absent. Adocbl imparts thermal stability at 37 degrees Celsius.
  Function: Catalyzes the migration of the L-beta-lysine and D-lysine epsilon amino group to the delta carbon to produce 3,5-diaminohexanoate and 2,5-diaminohexanoate, respectively.
  Evidence for the pathway: experimental (PMID:10617592)
Member: Lysine 5,6-aminomutase beta subunit, gene kamE (CLOST_1378), UniProt E3PRJ4, EC 5.4.3.3
  (3S)-3,6-diaminohexanoate = (3S,5S)-3,5-diaminohexanoate [RHEA:21736] PMID:11318641
  D-lysine = (2R,5S)-2,5-diaminohexanoate [RHEA:18241] PMID:10617592, PMID:11318641
  Cofactors: adenosylcob(III)alamin, pyridoxal 5'-phosphate
  Regulation: Rapidly inactivated in the presence of D-lysine and to a lesser extent in the absence of adenosylcobalamin (Adocbl). Activity is stable in the presence of Adocbl when D-lysine is absent. Adocbl imparts thermal stability at 37 degrees Celsius.
  Evidence for the pathway: experimental (PMID:10617592)
